Organism: Saccharomyces cerevisiae S288C
Source: Saccharomyces Genome Database

Targets (27):
- GCV3 (YAL044C), glycine decarboxylase subunit H: microarray RNA expression level
- GLK1 (YCL040W), glucokinase: microarray RNA expression level
- CHA1 (YCL064C), L-serine/L-threonine ammonia-lyase CHA1: microarray RNA expression level
- GCV1 (YDR019C), glycine decarboxylase subunit T: microarray RNA expression level
- SPI1 (YER150W), Spi1p: microarray RNA expression level
- GSY1 (YFR015C), glycogen (starch) synthase GSY1: microarray RNA expression level
- ZRT1 (YGL255W), high-affinity Zn(2+) transporter ZRT1: microarray RNA expression level
- GSC2 (YGR032W), 1,3-beta-glucan synthase GSC2: microarray RNA expression level
- YHB1 (YGR234W), flavohemoglobin: microarray RNA expression level
- GND1 (YHR183W), phosphogluconate dehydrogenase (decarboxylating) GND1: microarray RNA expression level
- MMF1 (YIL051C), isoleucine biosynthesis protein MMF1: microarray RNA expression level
- NET1 (YJL076W), Net1p: microarray RNA expression level
- PTR2 (YKR093W), Ptr2p: microarray RNA expression level
- YLR297W, uncharacterized protein: microarray RNA expression level
- TSL1 (YML100W), trehalose 6-phosphate synthase/phosphatase complex subunit: microarray RNA expression level
- GAT2 (YMR136W), Gat2p: microarray RNA expression level
- GCV2 (YMR189W), glycine decarboxylase subunit P: microarray RNA expression level
- GAD1 (YMR250W), glutamate decarboxylase GAD1: microarray RNA expression level
- YGP1 (YNL160W), Ygp1p: microarray RNA expression level
- DDR2 (YOL052C-A), Ddr2p: microarray RNA expression level
- TIR2 (YOR010C), putative GPI-anchored mannoprotein: microarray RNA expression level
- AKR2 (YOR034C), putative palmitoyltransferase AKR2: microarray RNA expression level
- YOR225W: microarray RNA expression level
- ISU2 (YOR226C), putative iron-binding protein ISU2: microarray RNA expression level
- TPO4 (YOR273C), Tpo4p: microarray RNA expression level
- FIT3 (YOR383C), Fit3p: microarray RNA expression level
- CIP1 (YPL014W), Cip1p: microarray RNA expression level

Regulator: SSN2
Regulator gene: YDR443C, Ssn2p
